Relations of Homo sapiens CEACAM18 in Comparative Toxicogenomics Database, through Pathway Commons

CEACAM18 is affected by benzo[a]pyrene [PMID 27901495]; bisphenol A [PMID 31601247]; fulvestrant [PMID 31601247].